A lipid-related gene of Homo sapiens (LIPID MAPS Proteome Database).

GO function: glycoprotein binding (IPI); peptide antigen binding (IEA); protein transmembrane transporter activity (NAS); ribonuclease activity (NAS)
GO process: RNA phosphodiester bond hydrolysis (NAS); antigen processing and presentation of peptide antigen via MHC class I (IEA); cell adhesion (IDA); detection of chemical stimulus involved in sensory perception of bitter taste (IDA); immune response (IEA); negative regulation of cell proliferation (NAS); positive regulation of T cell mediated cytotoxicity (IEA); protein transmembrane transport (NAS); retina homeostasis (IEP)
GO component: MHC class I protein complex (IEA); extracellular region (NAS); extracellular space (IDA); extracellular vesicular exosome (IDA); nucleus (IDA)
Domains: Immunoglobulin C1-set; Immunoglobulin-like domain; Immunoglobulin-like fold; Immunoglobulin/major histocompatibility complex, conserved site; MHC class I alpha chain; MHC class I alpha chain, alpha1 alpha2 domains; MHC class I-like antigen recognition; MHC classes I/II-like antigen recognition protein

The entry described above is AZGP1, alpha-2-glycoprotein 1, zinc-binding (Homo sapiens).